Ortholog: hyaluronan-mediated motility receptor
KEGG ortholog K06267
Symbol: HMMR, RHAMM, CD168

[Pathways]
- ECM-receptor interaction (map04512)

[Diseases]
- Breast cancer (H00031)

[Functional classification]
- KEGG Orthology (KO) > Brite Hierarchies > Protein families: signaling and cellular processes > CD molecules
- KEGG Orthology (KO) > Brite Hierarchies > Protein families: signaling and cellular processes > Glycosaminoglycan binding proteins
- CD molecules > Proteins
- Glycosaminoglycan binding proteins > Hyaluronan > Cell surface receptors

[Genes in model organisms]
- Homo sapiens (human): HMMR
- Mus musculus (house mouse): Hmmr
- Rattus norvegicus (rat): Hmmr
- Danio rerio (zebrafish): hmmr

[References]
- Wang C et al. The characterization of a human RHAMM cDNA: conservation of the hyaluronan-binding domains. Gene 174:299-306 (1996) PMID:8890751
- Kouvidi K et al. Receptor for hyaluronic acid- mediated motility (RHAMM) regulates HT1080 fibrosarcoma cell proliferation via a beta-catenin/c-myc signaling axis. Biochim Biophys Acta 1860:814-24 (2016) doi:10.1016/j.bbagen.2016.01.019
